Automatic matches of the figure's words to Homo sapiens gene names (unchecked): F2, FN1, EGF, SRC, GRB2, GNG12, GIT1, FLNA, TRIO, CRK, RHOA, DOCK1, PXN, APC, BAIAP2, ABI2, VCL, GSN

Caption: Canonical Pathway of ‘Actin Cytoskeleton Signaling’ in IPA with AA-specific/enhanced genes in . Details of figure legends are in . Molecules in blue box indicate a LV-specific gene (MYL3) and LV-enhanced genes (MYH7 and MYL2) in , that were up-regulated with this canonical pathway in the case of LV.
Paper: Integrative Analysis Revealing Human Heart-Specific Genes and Consolidating Heart-Related Phenotypes. Jinsoo Ahn, et al. Front Genet. 2020;11:777. PMC7438927, F6
Pathway figure: Canonical Pathway of ‘Actin Cytoskeleton Signaling’ in IPA with AA-specific/enhanced genes in
